Reaction: L-alanyl-gamma-D-glutamyl-meso-2,6-diaminoheptanedioate (MNXM1107671) [side 1] = L-alanyl-gamma-D-glutamyl-meso-2,6-diaminoheptanedioate (MNXM1107671) [side 2]
Mass and charge balanced. Transport between compartments.

The same reaction in each source database:
- BiGG: L-alanine-D-glutamate-meso-2,6-diaminoheptanedioate [periplasm] = L-alanine-D-glutamate-meso-2,6-diaminoheptanedioate [extracellular]
- BiGG: L-alanine-D-glutamate-meso-2,6-diaminoheptanedioate [model boundary] = L-alanine-D-glutamate-meso-2,6-diaminoheptanedioate [extracellular]

Names: LalaDgluMdap (tripeptide) transport via diffusion (extracellular to periplasm); L-alanine-D-glutamate-meso-2,6-diaminoheptanedioate exchange

Source identifiers: BiGG 3PEPTtex, BiGG EX_LalaDgluMdap_e
MetaNetX MNXR192668
